Nac regulon (part 1 of 6)
Escherichia coli K-12 MG1655, RegulonDB 14.5

Nac, "Nitrogen assimilation control," regulates, without a coeffector, genes involved in nitrogen metabolism under nitrogen-limiting conditions . The genes regulated by Nac are transcribed by RNA polymerase σ70. These genes are coupled to the nitrogen regulatory (Ntr) system, which is σ54 dependent, through Nac, whose transcription is activated by NtrC . Using DNA microarray analyses, it was shown that Nac could affect the expression of 25 genes . This transcriptional regulator is negatively autoregulated and is expressed under nitrogen-limiting conditions . Nac belongs to the LysR family and features a helix-turn-helix motif located close to the N terminus .

Encoded by: nac
Also called: Nac
Active forms: Nac
Regulator type: transcription factor
Targets: 556 genes (162 activated, 366 repressed, 28 both)
Site symmetry: inverted-repeat
Sequences: binding site in capitals, flanks in lower case

Regulated transcription units and genes:
- ydcSTUV-patD (promoter ydcSp1, sigma38): ydcS, putative ABC transporter periplasmic binding protein / polyhydroxybutyrate synthase; ydcT, putative ABC transporter ATP-binding protein YdcT; ydcU, putative ABC transporter membrane subunit YdcU; ydcV, putative ABC transporter membrane subunit YdcV; patD, γ-aminobutyraldehyde dehydrogenase
    activator, site cacaacctgaATAAATTTTCTCAGGggcgaaggtg at -51.0 from the transcription start; strong evidence (a person inferred or reviewed a computer inference of sequence function based on similarity to a consensus sequence.; inferred from direct assay; gene expression analysis; chip-seq evidence used in manual assertion). PMID 23531166, 28061857
- feaR (promoter feaRp2, sigma70): feaR, DNA-binding transcriptional activator FeaR
    activator, site gtcaggctcaTTAGCTTCGTTTATTgcaacacaaa at -32.5 from the transcription start; weak evidence (inferred by a human based on computational evidence; chip-seq evidence used in manual assertion). PMID 24013633, 28061857
- abgR: abgR, putative LysR-type DNA-binding transcriptional regulator AbgR
    repressor, site ttcacgtagcGATAGTTTTTACTTATCactaactgat at -122.0 from the first gene; strong evidence (automated inference based on sequence pattern discovery; high-throughput chip-seq evidence; high-throughput rna-seq evidence; chip-seq evidence used in manual assertion). PMID 28061857
- ackA: ackA, acetate kinase
    activator, site tgagtcgtcaAATTCATATACATTATGccattggctg at -176.0 from the first gene; strong evidence (automated inference based on sequence pattern discovery; high-throughput chip-seq evidence; high-throughput rna-seq evidence; chip-seq evidence used in manual assertion). PMID 28061857
- cbrC: cbrC, PF03691 family colicin E2 tolerance protein CbrC
    repressor, site ggtgataataCATCCAATTTTTCTCTTattgtcgata at -379.0 from the first gene; strong evidence (automated inference based on sequence pattern discovery; high-throughput chip-seq evidence; high-throughput rna-seq evidence; chip-seq evidence used in manual assertion). PMID 28061857
- curA: curA, NADPH-dependent curcumin/dihydrocurcumin reductase
    repressor, site acggcgtggtTATAAATTTCCGCAATGgcagcacagt at -227.0 from the first gene; strong evidence (automated inference based on sequence pattern discovery; high-throughput chip-seq evidence; high-throughput rna-seq evidence; chip-seq evidence used in manual assertion). PMID 28061857
- cysQ: cysQ, 3'(2'),5'-bisphosphate nucleotidase
    activator, site aaagggagaaTAAACGTCTTACTTATAgaacagtgaa at -136.0 from the first gene; strong evidence (automated inference based on sequence pattern discovery; high-throughput chip-seq evidence; high-throughput rna-seq evidence; chip-seq evidence used in manual assertion). PMID 28061857
- dcp: dcp, peptidyl-dipeptidase Dcp
    activator, site ctccgttatcAGTAAGCCTACGCTATGgaacacctcg at -35.0 from the first gene; strong evidence (automated inference based on sequence pattern discovery; high-throughput chip-seq evidence; high-throughput rna-seq evidence; chip-seq evidence used in manual assertion). PMID 28061857
- ddlA: ddlA, D-alanine—D-alanine ligase A
    repressor, site caacctttatTATAAATAAAAGTTATGaaatatattc at -262.0 from the first gene; strong evidence (automated inference based on sequence pattern discovery; high-throughput chip-seq evidence; high-throughput rna-seq evidence; chip-seq evidence used in manual assertion). PMID 28061857
- dld: dld, quinone-dependent D-lactate dehydrogenase
    repressor, site tcctactgaaCATAGCCATTTCATATGgatttttctt at -201.0 from the first gene; strong evidence (automated inference based on sequence pattern discovery; high-throughput chip-seq evidence; high-throughput rna-seq evidence; chip-seq evidence used in manual assertion). PMID 28061857
- eamA: eamA, cysteine/O-acetylserine exporter EamA
    repressor, site gcgtcacgttATTCACTAAAGTAATGGcaataaaacc at -468.0 from the first gene; strong evidence (automated inference based on sequence pattern discovery; high-throughput chip-seq evidence; high-throughput rna-seq evidence; chip-seq evidence used in manual assertion). PMID 28061857
- elfA: elfA, putative laminin-binding fimbrial subunit
    activator, site tgatgacacgCATACTCTCTCCTTATAaccaattgtt at -350.0 from the first gene; strong evidence (automated inference based on sequence pattern discovery; high-throughput chip-seq evidence; high-throughput rna-seq evidence; chip-seq evidence used in manual assertion). PMID 28061857
- eptA: eptA, phosphoethanolamine transferase EptA
    repressor, site ttgtcctgacACTAAGCTCTTTCTTATggcttaatcg at 208.0 from the first gene; strong evidence (automated inference based on sequence pattern discovery; high-throughput chip-seq evidence; high-throughput rna-seq evidence; chip-seq evidence used in manual assertion). PMID 28061857
- fdhD: fdhD, sulfurtransferase for molybdenum cofactor sulfuration
    repressor, site tcacaggtgtTCGTCAAATTGAGTTATggcggcgtga at 61.0 from the first gene; strong evidence (automated inference based on sequence pattern discovery; high-throughput chip-seq evidence; high-throughput rna-seq evidence; chip-seq evidence used in manual assertion). PMID 28061857
- fklB: fklB, peptidyl-prolyl cis-trans isomerase FklB
    repressor, site atagcctatgAATAAGCTAACGCTATGatgtccgtgg at -165.0 from the first gene; strong evidence (automated inference based on sequence pattern discovery; high-throughput chip-seq evidence; high-throughput rna-seq evidence; chip-seq evidence used in manual assertion). PMID 28061857
- gltP: gltP, glutamate/aspartate : H+ symporter GltP
    repressor, site aaaatctttcCATAACAAATGGTTATTcattaatcct at -219.0 from the first gene; strong evidence (automated inference based on sequence pattern discovery; high-throughput chip-seq evidence; high-throughput rna-seq evidence; chip-seq evidence used in manual assertion). PMID 28061857
- greB: greB, transcription elongation factor GreB
    repressor, site tgattctgttGATATGATCACGTTATAcccaatgtgc at -51.0 from the first gene; strong evidence (automated inference based on sequence pattern discovery; high-throughput chip-seq evidence; high-throughput rna-seq evidence; chip-seq evidence used in manual assertion). PMID 28061857
- ispB: ispB, all-trans-octaprenyl-diphosphate synthase
    repressor, site cagagtgcgcTATAAATATTCACAATAgggcgcgaat at -203.0 from the first gene; strong evidence (automated inference based on sequence pattern discovery; high-throughput chip-seq evidence; high-throughput rna-seq evidence; chip-seq evidence used in manual assertion). PMID 28061857
- ivy: ivy, periplasmic chaperone, inhibitor of vertebrate C-type lysozyme
    activator, site agaataaattGATAACAAATGCTGATAttggaaatat at -68.0 from the first gene; strong evidence (automated inference based on sequence pattern discovery; high-throughput chip-seq evidence; high-throughput rna-seq evidence; chip-seq evidence used in manual assertion). PMID 28061857
- kdgR: kdgR, DNA-binding transcriptional repressor KdgR
    repressor, site gaacttttggCATAGGAATTTTATATCtttggtgaat at -171.0 from the first gene; strong evidence (automated inference based on sequence pattern discovery; high-throughput chip-seq evidence; high-throughput rna-seq evidence; chip-seq evidence used in manual assertion). PMID 28061857
- kduI: kduI, 5-dehydro-4-deoxy-D-glucuronate isomerase
    repressor, site agcccatgggCATATCATCCCTTTATAgagaaaacga at -76.0 from the first gene; strong evidence (automated inference based on sequence pattern discovery; high-throughput chip-seq evidence; high-throughput rna-seq evidence; chip-seq evidence used in manual assertion). PMID 28061857
- ligB: ligB, DNA ligase B
    repressor, site ataaagcctaCATACGAGCTTATTATAcacggcgcgg at -212.0 from the first gene; strong evidence (automated inference based on sequence pattern discovery; high-throughput chip-seq evidence; high-throughput rna-seq evidence; chip-seq evidence used in manual assertion). PMID 28061857
- mdtG: mdtG, efflux pump MdtG
    repressor, site ttagtgtgctTATCTTTTCTTCTTATGttcaccgcgc at -43.0 from the first gene; strong evidence (automated inference based on sequence pattern discovery; high-throughput chip-seq evidence; high-throughput rna-seq evidence; chip-seq evidence used in manual assertion). PMID 28061857
- mltD: mltD, membrane-bound lytic murein transglycosylase D
    repressor, site acgatttgtcCATAAATGATTATTATCgtaaagttaa at -268.0 from the first gene; strong evidence (automated inference based on sequence pattern discovery; high-throughput chip-seq evidence; high-throughput rna-seq evidence; chip-seq evidence used in manual assertion). PMID 28061857
    activator; weak evidence (traceable author statement; high-throughput rna-seq evidence). PMID 36685725
- mtfA: mtfA, Mlc titration factor
    repressor, site aactggttggATATACAAGATTCTTTTgatgcttctg at 405.0 from the first gene; strong evidence (automated inference based on sequence pattern discovery; high-throughput chip-seq evidence; gene expression analysis; high-throughput rna-seq evidence; chip-seq evidence used in manual assertion). PMID 28061857
- nudG: nudG, 5-hydroxy-CTP diphosphatase
    repressor, site gttgttgccgCCATCATTGAACGTGATggcaaaattt at 33.0 from the first gene; strong evidence (automated inference based on sequence pattern discovery; high-throughput chip-seq evidence; high-throughput rna-seq evidence; chip-seq evidence used in manual assertion). PMID 28061857
- pinQ: pinQ, Qin prophage; putative recombinase PinQ
    repressor, site ctgaagtaagAATTATCCTAGGGGATGctgtagtgga at -489.0 from the first gene; strong evidence (automated inference based on sequence pattern discovery; high-throughput chip-seq evidence; high-throughput rna-seq evidence; chip-seq evidence used in manual assertion). PMID 28061857
- pinR: pinR, Rac prophage; putative site-specific recombinase
    repressor, site ctgaagtaagAATTATCCTAGGGGATGctgtagtgga at -489.0 from the first gene; strong evidence (automated inference based on sequence pattern discovery; high-throughput chip-seq evidence; high-throughput rna-seq evidence; chip-seq evidence used in manual assertion). PMID 28061857
- pphB: pphB, phosphoprotein phosphatase 2
    repressor, site agcctggtgtAATAACAATTCCCGATAgtcttttgct at -99.0 from the first gene; strong evidence (automated inference based on sequence pattern discovery; high-throughput chip-seq evidence; high-throughput rna-seq evidence; chip-seq evidence used in manual assertion). PMID 28061857
- prfC: prfC, peptide chain release factor RF3
    repressor, site ccgcttactcAAGAAGAAAGAATTATGacgttgtctc at -6.0 from the first gene; strong evidence (automated inference based on sequence pattern discovery; high-throughput chip-seq evidence; high-throughput rna-seq evidence; chip-seq evidence used in manual assertion). PMID 28061857
- queD: queD, 6-carboxy-5,6,7,8-tetrahydropterin synthase
    repressor, site caacaaaataGATTAACCAACCTAATGaaaaacaaat at -137.0 from the first gene; strong evidence (automated inference based on sequence pattern discovery; high-throughput chip-seq evidence; high-throughput rna-seq evidence; chip-seq evidence used in manual assertion). PMID 28061857
- rfaH: rfaH, transcription antiterminator RfaH
    activator, site tcgctccatgCTATTGCTTAATCTTATtaataaagag at 428.0 from the first gene; strong evidence (automated inference based on sequence pattern discovery; high-throughput chip-seq evidence; high-throughput rna-seq evidence; chip-seq evidence used in manual assertion). PMID 28061857
- rhtA: rhtA, L-threonine/L-homoserine exporter
    repressor, site tcaaataagtCCTAAGTTTTAAATATAtcaaaaatta at -316.0 from the first gene; strong evidence (automated inference based on sequence pattern discovery; high-throughput chip-seq evidence; high-throughput rna-seq evidence; chip-seq evidence used in manual assertion). PMID 28061857
- ybiN: rlmF, 23S rRNA m6A1618 methyltransferase
    activator, site atttttacaaAATAAGACAAATCAATGacatgcataa at -148.0 from the first gene; strong evidence (automated inference based on sequence pattern discovery; high-throughput chip-seq evidence; high-throughput rna-seq evidence; chip-seq evidence used in manual assertion). PMID 28061857
- rlmM: rlmM, 23S rRNA 2'-O-ribose C2498 methyltransferase
    activator, site gcgggttatgTCATTTATGAATGTTATcaacctgatg at 132.0 from the first gene; strong evidence (automated inference based on sequence pattern discovery; high-throughput chip-seq evidence; high-throughput rna-seq evidence; chip-seq evidence used in manual assertion). PMID 28061857
- rsmF: rsmF, 16S rRNA m5C1407 and tRNA-Tyr m5C49 methyltransferase
    repressor, site ttgcgatgcgCATCAGTAAACGCTATCaacacctggt at -327.0 from the first gene; strong evidence (automated inference based on sequence pattern discovery; high-throughput chip-seq evidence; high-throughput rna-seq evidence; chip-seq evidence used in manual assertion). PMID 28061857
- sdiA: sdiA, DNA-binding transcriptional dual regulator SdiA
    repressor, site taatataaatTATATATAAATCTTATTtatgtgatag at -71.0 from the first gene; strong evidence (automated inference based on sequence pattern discovery; high-throughput chip-seq evidence; high-throughput rna-seq evidence; chip-seq evidence used in manual assertion). PMID 28061857
- tdcR: tdcR, DNA-binding transcriptional activator TdcR
    repressor, site aaatgacgggGATAACCATATTTTATGgcgataacat at -110.0 from the first gene; strong evidence (automated inference based on sequence pattern discovery; high-throughput chip-seq evidence; high-throughput rna-seq evidence; chip-seq evidence used in manual assertion). PMID 28061857
- torI: torI, CPS-53 (KpLE1) prophage; prophage CPS-53 recombination directionality factor and response regulator inhibitor
    activator, site aggcgacctgCCAAAAGCCAAAGTTATccacgggcga at 116.0 from the first gene; strong evidence (automated inference based on sequence pattern discovery; high-throughput chip-seq evidence; high-throughput rna-seq evidence; chip-seq evidence used in manual assertion). PMID 28061857
- ugd: ugd, UDP-glucose 6-dehydrogenase
    repressor, site acttaataaaTATCAGCTATTCTTATAaagaaaatct at -132.0 from the first gene; strong evidence (automated inference based on sequence pattern discovery; high-throughput chip-seq evidence; high-throughput rna-seq evidence; chip-seq evidence used in manual assertion). PMID 28061857
- uspC: uspC, universal stress protein C
    activator, site gtgattgattAATTATCTTTACTAATAatcagactaa at -113.0 from the first gene; strong evidence (automated inference based on sequence pattern discovery; high-throughput chip-seq evidence; high-throughput rna-seq evidence; chip-seq evidence used in manual assertion). PMID 28061857
- wecH: wecH, O-acetyltransferase WecH
    activator, site cttaagcctcTATAAGCTGTAGTGATAaaactcagat at -84.0 from the first gene; strong evidence (automated inference based on sequence pattern discovery; high-throughput chip-seq evidence; high-throughput rna-seq evidence; chip-seq evidence used in manual assertion). PMID 28061857
- yaeF: yaeF, peptidase C92 family protein YaeF
    repressor, site tgaagcatagTGATAAGCTTTTCGTCTtacgagtccc at 376.0 from the first gene; strong evidence (automated inference based on sequence pattern discovery; high-throughput chip-seq evidence; high-throughput rna-seq evidence; chip-seq evidence used in manual assertion). PMID 28061857
- yafC: yafC, DNA-binding transcriptional regulator YafC
    repressor, site ttcaacgagcAATTGTATATTGTTATGtaagcaagtg at -142.0 from the first gene; strong evidence (automated inference based on sequence pattern discovery; high-throughput chip-seq evidence; chip-exo evidence used in manual assertion; high-throughput rna-seq evidence; chip-seq evidence used in manual assertion). PMID 28061857, 36685725
- ldtF: dpaA, peptidoglycan meso-diaminopimelic acid protein amidase A
    activator, site gatatgaataAATTGAAATATCTTATGacgcttctta at -344.0 from the first gene; strong evidence (automated inference based on sequence pattern discovery; high-throughput chip-seq evidence; high-throughput rna-seq evidence; chip-seq evidence used in manual assertion). PMID 28061857
- yagU: yagU, DUF1440 domain-containing inner membrane protein YagU
    activator, site ctaatataaaAATAGGGAGAAATGATGgagcttatat at -135.0 from the first gene; strong evidence (automated inference based on sequence pattern discovery; high-throughput chip-seq evidence; high-throughput rna-seq evidence; chip-seq evidence used in manual assertion). PMID 28061857
- yaiS: yaiS, putative deacetylase YaiS
    activator, site aatatcaataCATATAATAAAACTATTatattcgcat at -369.0 from the first gene; strong evidence (automated inference based on sequence pattern discovery; high-throughput chip-seq evidence; high-throughput rna-seq evidence; chip-seq evidence used in manual assertion). PMID 28061857
- yaiY: yaiY, DUF2755 domain-containing inner membrane protein YaiY
    repressor, site cgtaattgttAATAAATTTAACTTAAGgttgccattt at -169.0 from the first gene; strong evidence (automated inference based on sequence pattern discovery; high-throughput chip-seq evidence; high-throughput rna-seq evidence; chip-seq evidence used in manual assertion). PMID 28061857
- yajD: yajD, HNH nuclease family protein YajD
    repressor, site ttcatggctaTCATCCCAAAAAACTATgcgcggttag at 15.0 from the first gene; strong evidence (automated inference based on sequence pattern discovery; high-throughput chip-seq evidence; high-throughput rna-seq evidence; chip-seq evidence used in manual assertion). PMID 28061857
- ybcK: ybcK, DLP12 prophage; putative recombinase YbcK
    activator, site atattcattaATAAAAGCCATACTTATagcacaaagg at 401.0 from the first gene; strong evidence (automated inference based on sequence pattern discovery; high-throughput chip-seq evidence; high-throughput rna-seq evidence; chip-seq evidence used in manual assertion). PMID 28061857
- ybdK: ybdK, putative glutamate—cysteine ligase 2
    activator, site aaaacgccaaCATAAGAGAAACCTATGccattacccg at -6.0 from the first gene; strong evidence (automated inference based on sequence pattern discovery; manually curated inference based on sequence pattern discovery; high-throughput chip-seq evidence; chip-exo evidence used in manual assertion; high-throughput rna-seq evidence; chip-seq evidence used in manual assertion). PMID 28061857, 36685725
    repressor, site aaaacgccaaCATAAGAGAAACCTATGccattacccg at -6.0 from the first gene; strong evidence (automated inference based on sequence pattern discovery; manually curated inference based on sequence pattern discovery; high-throughput chip-seq evidence; chip-exo evidence used in manual assertion; high-throughput rna-seq evidence; chip-seq evidence used in manual assertion). PMID 28061857, 36685725
- ybdR: ybdR, putative Zn2+-dependent alcohol dehydrogenase YbdR
    repressor, site atgaacaaatCATTCGCCATGATTATAatatttatcc at -181.0 from the first gene; strong evidence (automated inference based on sequence pattern discovery; high-throughput chip-seq evidence; high-throughput rna-seq evidence; chip-seq evidence used in manual assertion). PMID 28061857
- ybeQ: ybeQ, Sel1 repeat-containing protein YbeQ
    activator, site aaatggaacaCATAAAAATATAATATGttttatctgc at -37.0 from the first gene; strong evidence (automated inference based on sequence pattern discovery; high-throughput chip-seq evidence; high-throughput rna-seq evidence; chip-seq evidence used in manual assertion). PMID 28061857
- ybeT: ybeT, Sel1 repeat-containing protein YbeT
    activator, site tgaattaaatCATCACGATTATTTATTccccaggatg at -247.0 from the first gene; strong evidence (automated inference based on sequence pattern discovery; high-throughput chip-seq evidence; high-throughput rna-seq evidence; chip-seq evidence used in manual assertion). PMID 28061857
- ybhD: ybhD, putative DNA-binding transcriptional regulator YbhD
    activator, site ttaccgctggCAATCGGTAAATTTAATgagctgtatc at 339.0 from the first gene; strong evidence (automated inference based on sequence pattern discovery; high-throughput chip-seq evidence; high-throughput rna-seq evidence; chip-seq evidence used in manual assertion). PMID 28061857
- ybhH: ybhH, putative isomerase YbhH
    repressor, site accatatcgcAATAAGTTATGTTTTTAaattgagggc at -25.0 from the first gene; strong evidence (automated inference based on sequence pattern discovery; high-throughput chip-seq evidence; high-throughput rna-seq evidence; chip-seq evidence used in manual assertion). PMID 28061857
- ybhI: ybhI, putative tricarboxylate transporter
    repressor, site gattttaaatGAATAAGAAATCGTTATggaagctaat at 10.0 from the first gene; strong evidence (automated inference based on sequence pattern discovery; high-throughput chip-seq evidence; high-throughput rna-seq evidence; chip-seq evidence used in manual assertion). PMID 28061857
- ybhM: ybhM, Bax1-I family protein YbhM
    activator, site tccataaatgCAAAAGTATTTTGTATGcgtggtttta at -68.0 from the first gene; strong evidence (automated inference based on sequence pattern discovery; high-throughput chip-seq evidence; high-throughput rna-seq evidence; chip-seq evidence used in manual assertion). PMID 28061857
- ycaC: ycaC, putative hydrolase YcaC
    repressor, site ttatattactCATTCATAACGCTAATGctgaagagat at -190.0 from the first gene; strong evidence (automated inference based on sequence pattern discovery; high-throughput chip-seq evidence; high-throughput rna-seq evidence; chip-seq evidence used in manual assertion). PMID 28061857
- ycaD: ycaD, putative transporter YcaD
    repressor, site atctcttcagCATTAGCGTTATGAATGagtaatataa at -124.0 from the first gene; strong evidence (automated inference based on sequence pattern discovery; high-throughput chip-seq evidence; high-throughput rna-seq evidence; chip-seq evidence used in manual assertion). PMID 28061857
- ycaN: ycaN, putative DNA-binding transcriptional regulator YcaN
    activator, site cccattattcCATACTCTGTCAATATAtccttttagc at -408.0 from the first gene; strong evidence (automated inference based on sequence pattern discovery; high-throughput chip-seq evidence; high-throughput rna-seq evidence; chip-seq evidence used in manual assertion). PMID 28061857
- yccM: yccM, putative electron transport protein YccM
    repressor, site atttatattgCCATCACGTTCTGGTATtgggtgcgct at 147.0 from the first gene; strong evidence (automated inference based on sequence pattern discovery; high-throughput chip-seq evidence; high-throughput rna-seq evidence; chip-seq evidence used in manual assertion). PMID 28061857
- ycgJ: ycgJ, PF05666 family protein YcgJ
    repressor, site acggttggatTATCAGGATGTGCTATGaatatgatgc at -6.0 from the first gene; strong evidence (automated inference based on sequence pattern discovery; high-throughput chip-seq evidence; high-throughput rna-seq evidence; chip-seq evidence used in manual assertion). PMID 28061857
- ycgV: ycgV, putative autotransporter adhesin YcgV
    activator, site gcgaaattccCATAACTAATTAGGATTattacaaaaa at -323.0 from the first gene; strong evidence (automated inference based on sequence pattern discovery; high-throughput chip-seq evidence; high-throughput rna-seq evidence; chip-seq evidence used in manual assertion). PMID 28061857
- ycgX: ycgX, DUF1398 domain-containing protein YcgX
    activator, site ttactcacgaTGATACGGTTTTGTTATtaagaggaac at 157.0 from the first gene; strong evidence (automated inference based on sequence pattern discovery; high-throughput chip-seq evidence; high-throughput rna-seq evidence; chip-seq evidence used in manual assertion). PMID 28061857
- ydcY: ydcY, DUF2526 domain-containing protein YdcY
    repressor, site gcgtcattgcCCATATGAACGAATTATtaatcgccct at 70.0 from the first gene; strong evidence (automated inference based on sequence pattern discovery; high-throughput chip-seq evidence; high-throughput rna-seq evidence; chip-seq evidence used in manual assertion). PMID 28061857
- ydeE: ydeE, dipeptide exporter
    activator, site ggttttattgCCATTACTTTAGTGAATaacgtgacgc at 273.0 from the first gene; strong evidence (automated inference based on sequence pattern discovery; high-throughput chip-seq evidence; high-throughput rna-seq evidence; chip-seq evidence used in manual assertion). PMID 28061857
- ydgH: ydgH, DUF1471 domain-containing protein YdgH
    repressor, site cactacttaaCATTAAATTAACTTATAcaattcagtt at -213.0 from the first gene; strong evidence (automated inference based on sequence pattern discovery; high-throughput chip-seq evidence; high-throughput rna-seq evidence; chip-seq evidence used in manual assertion). PMID 28061857
- fumD: fumD, fumarase D
    repressor, site tggcatgataAATAGGTATAAAGAATGggaaatcgga at -6.0 from the first gene; strong evidence (automated inference based on sequence pattern discovery; high-throughput chip-seq evidence; high-throughput rna-seq evidence; chip-seq evidence used in manual assertion). PMID 28061857
- ydiM: ydiM, putative exporter YdiM
    repressor, site ttcatgccatCATAGAGAAAATAAATAaccgcatcgg at -254.0 from the first gene; strong evidence (automated inference based on sequence pattern discovery; high-throughput chip-seq evidence; high-throughput rna-seq evidence; chip-seq evidence used in manual assertion). PMID 28061857
- ydiY: ydiY, acid-inducible putative outer membrane protein YdiY
    repressor, site agatacgtacCATCATTTCCTCCTATAggctgatttc at -281.0 from the first gene; strong evidence (automated inference based on sequence pattern discovery; automated inference based on similarity to consensus sequences; high-throughput chip-seq evidence; high-throughput rna-seq evidence; chip-seq evidence used in manual assertion). PMID 28061857
- yebQ: yebQ, putative transporter YebQ
    repressor, site attcaccaaaGATATAAAATTCCTATGccaaaagttc at -6.0 from the first gene; strong evidence (automated inference based on sequence pattern discovery; high-throughput chip-seq evidence; high-throughput rna-seq evidence; chip-seq evidence used in manual assertion). PMID 28061857
- yedL: yedL, putative acetyltransferase YedL
    repressor, site cgtgctgatgGACAACCTATTTTTATGgccgcgatag at -404.0 from the first gene; strong evidence (automated inference based on sequence pattern discovery; high-throughput chip-seq evidence; high-throughput rna-seq evidence; chip-seq evidence used in manual assertion). PMID 28061857
- yeeZ: yeeZ, putative epimerase YeeZ
    repressor, site gttttgatacGCTAGCGTAGCCTTATAgatctaaggt at -36.0 from the first gene; strong evidence (automated inference based on sequence pattern discovery; high-throughput chip-seq evidence; high-throughput rna-seq evidence; chip-seq evidence used in manual assertion). PMID 28061857
- yehE: yehE, DUF2574 domain-containing protein YehE
    repressor, site gtattggctgTCAGGAATTATTTTTCTtgcctatgga at 26.0 from the first gene; strong evidence (automated inference based on sequence pattern discovery; high-throughput chip-seq evidence; high-throughput rna-seq evidence; chip-seq evidence used in manual assertion). PMID 28061857
- yeiE: yeiE, DNA-binding transcriptional dual regulator YeiE
    repressor, site attatatattTATAATTAATCTTTATAagtggtaagc at -23.0 from the first gene; strong evidence (automated inference based on sequence pattern discovery; high-throughput chip-seq evidence; high-throughput rna-seq evidence; chip-seq evidence used in manual assertion). PMID 28061857
- yeiH: yeiH, PF03601 family inner membrane protein YeiH
    activator, site gcttaccactTATAAAGATTAATTATAaatatataat at -76.0 from the first gene; strong evidence (automated inference based on sequence pattern discovery; high-throughput chip-seq evidence; high-throughput rna-seq evidence; chip-seq evidence used in manual assertion). PMID 28061857
- yfbK: yfbK, IPR002035/DUF3520 domain-containing protein YfbK
    repressor, site tgcgttgttgAATCATTATTTGCTATGggtttcgata at -100.0 from the first gene; strong evidence (automated inference based on sequence pattern discovery; high-throughput chip-seq evidence; high-throughput rna-seq evidence; chip-seq evidence used in manual assertion). PMID 28061857
- yfbL: yfbL, putative peptidase YfbL
    activator, site tatcgaaaccCATAGCAAATAATGATTcaacaacgca at -38.0 from the first gene; strong evidence (automated inference based on sequence pattern discovery; high-throughput chip-seq evidence; high-throughput rna-seq evidence; chip-seq evidence used in manual assertion). PMID 28061857
- yfbV: yfbV, PF04217 family membrane protein YfbV
    repressor, site cagccaatggCATAATGTATATGAATTtgacgactca at -162.0 from the first gene; strong evidence (automated inference based on sequence pattern discovery; high-throughput chip-seq evidence; high-throughput rna-seq evidence; chip-seq evidence used in manual assertion). PMID 28061857
- yfdE: yfdE, acetyl-CoA:oxalate CoA-transferase
    repressor, site gtttgaaggcTTATTAGTTATCGATATgacacatgtc at 44.0 from the first gene; strong evidence (automated inference based on sequence pattern discovery; high-throughput chip-seq evidence; high-throughput rna-seq evidence; chip-seq evidence used in manual assertion). PMID 28061857
- yfdV: yfdV, putative transport protein YfdV
    activator, site tgccggtgacGATCGTTATTTTTAATAatggcggcat at -353.0 from the first gene; strong evidence (automated inference based on sequence pattern discovery; high-throughput chip-seq evidence; high-throughput rna-seq evidence; chip-seq evidence used in manual assertion). PMID 28061857
- yfjI: yfjI, CP4-57 prophage; DUF3987 domain-containing protein YfjI
    repressor, site acgtggcccgGTATCACTTTTCTTAATgactctggct at 191.0 from the first gene; strong evidence (automated inference based on sequence pattern discovery; high-throughput chip-seq evidence; high-throughput rna-seq evidence; chip-seq evidence used in manual assertion). PMID 28061857
- ygcS: ygcS, putative transporter YgcS
    repressor, site cttctcaggcGAGAAGCCGTTCTTATTaccggacaat at -31.0 from the first gene; strong evidence (automated inference based on sequence pattern discovery; high-throughput chip-seq evidence; high-throughput rna-seq evidence; chip-seq evidence used in manual assertion). PMID 28061857
- ppnN: ppnN, nucleotide 5'-monophosphate nucleosidase
    repressor, site atattcgtccCATAAGGAGTTTTTCTTgattacacat at -7.0 from the first gene; strong evidence (automated inference based on sequence pattern discovery; high-throughput chip-seq evidence; high-throughput rna-seq evidence; chip-seq evidence used in manual assertion). PMID 28061857
- ygdR: ygdR, DUF903 domain-containing lipoprotein YgdR
    repressor, site agactattatCATAGGTAGGCCAAATGaggataaccg at -20.0 from the first gene; strong evidence (automated inference based on sequence pattern discovery; high-throughput chip-seq evidence; high-throughput rna-seq evidence; chip-seq evidence used in manual assertion). PMID 28061857
- ygeG: ygeG, TPR repeat-containing putative chaperone YgeG
    repressor, site atgatttgtcAATAAAGATAGCGGATAtttctgaaga at -527.0 from the first gene; strong evidence (automated inference based on sequence pattern discovery; high-throughput chip-seq evidence; high-throughput rna-seq evidence; chip-seq evidence used in manual assertion). PMID 28061857
- ygfI: srsR, DNA-binding transcriptional activator YgfI
    repressor, site attgtgattgGCATAGATAATACTTATccgacaatta at 300.0 from the first gene; strong evidence (automated inference based on sequence pattern discovery; high-throughput chip-seq evidence; high-throughput rna-seq evidence; chip-seq evidence used in manual assertion). PMID 28061857
- yghG: yghG, outer membrane pilotin
    activator, site ttaattacagCATAACGATTAATGATAcacgtacagg at 337.0 from the first gene; strong evidence (automated inference based on sequence pattern discovery; high-throughput chip-seq evidence; high-throughput rna-seq evidence; chip-seq evidence used in manual assertion). PMID 28061857
- yghT: yghT, putative ATP-binding protein YghT
    repressor, site ttacctgaacCATCACATCCTACAATGgcaataacac at -235.0 from the first gene; strong evidence (automated inference based on sequence pattern discovery; high-throughput chip-seq evidence; high-throughput rna-seq evidence; chip-seq evidence used in manual assertion). PMID 28061857
- ygiN: ygiN, putative quinol monooxygenase YgiN
    repressor, site tctgccgttcCATAAAGCAAACCAATTcctcggtatg at -151.0 from the first gene; strong evidence (automated inference based on sequence pattern discovery; high-throughput chip-seq evidence; high-throughput rna-seq evidence; chip-seq evidence used in manual assertion). PMID 28061857
- ygjH: ygjH, putative tRNA-binding protein YgjH
    activator, site gtacgcgtcgTATAAAAAGATCGGATGgcgacgtcgt at 336.0 from the first gene; strong evidence (automated inference based on sequence pattern discovery; high-throughput chip-seq evidence; high-throughput rna-seq evidence; chip-seq evidence used in manual assertion). PMID 28061857
- ygjI: ygjI, putative transporter YgjI
    repressor, site tgccttcctcGGATACGAATATATTATgacgccggtt at 356.0 from the first gene; strong evidence (automated inference based on sequence pattern discovery; high-throughput chip-seq evidence; high-throughput rna-seq evidence; chip-seq evidence used in manual assertion). PMID 28061857
- yhaI: yhaI, putative inner membrane protein
    repressor, site ggtatttgtcCGTATTAAAAAATTATGttggtttctc at 25.0 from the first gene; strong evidence (automated inference based on sequence pattern discovery; high-throughput chip-seq evidence; high-throughput rna-seq evidence; chip-seq evidence used in manual assertion). PMID 28061857
